MNXR193847: arsenite methyltransferase

Reaction: S-adenosyl-L-homocysteine + methylroxarsone (III) + 2 glutathione + an oxidized thioredoxin = roxarsone (III)-glutathione complex + S-adenosyl-L-methionine + a reduced thioredoxin + H2O
Mass and charge balanced.
EC numbers: 2.1.1.137 (arsenite methyltransferase)

The same reaction in each source database:
- MetaCyc RXN-22358: S-adenosyl-L-methionine + roxarsone (III)-glutathione complex + H2O + a reduced thioredoxin => S-adenosyl-L-homocysteine + methylroxarsone (III) + 2 glutathione + an oxidized thioredoxin
